Kynurenine synthesis pathway
COVID-19 Disease Map. Organism: Homo sapiens.

Authors: 
 Julia Somers, Oregon Health & Science University (OHSU), Portland, Oregon 
 
 Gökçe Yağmur Summak, Ankara University, Ankara, Turkey 
 
 Ebru Kocakaya, Ankara University, Ankara, Turkey

Interactions:
1. dh-beta-NAD [human host] + O2 [human host] + H+ [human host] => H2O2 [human host] + NAD+ [human host] (catalysed by RNLS:FAD [human host]; Reactome ID:R-HSA-8956458.1)
2. NAD+ [human host] + H2O [human host] => NMN [human host] + Pi [human host] (catalysed by 2xNT5E:Zn2+ (Zn2+:NT5E) [cell]; Reactome ID:R-HSA-8940070.2)
3. NAD+ [human host] + H2O [human host] => NAM [human host] + ADP-ribose [human host] + H+ [human host] (catalysed by CD38 [cell membrane]; Reactome ID:R-HSA-8938076.1)
4. NAD+ [human host] + H2O [human host] => ADP-ribose [human host] + NAM [human host] + H+ [human host] (catalysed by 2xBST1 [cell]; Reactome ID:R-HSA-8870346.2)
5. NMN [human host] + H2O [human host] => NRNAM [human host] + Pi [human host] (catalysed by 2xNT5E:Zn2+ (Zn2+:NT5E) [cell]; Reactome ID:R-HSA-8940074.4)
6. L-Tryptophan [human host] => L-Tryptophan [cell] (catalysed by SLC36A4 [cell]; Reactome ID:R-HSA-8870352.2)
7. L-Tryptophan [human host] inhibits Effector T-cell apoptosis [human host] (PMID 21041655)
8. L-Tryptophan [cell] + O2 [cell] => NFK [cell] (catalysed by IDO2 [cell]; Reactome ID:R-HSA-888614.3)
9. L-Tryptophan [cell] + O2 [cell] => NFK [cell] (catalysed by Heme:IDO1 {Activated} [cell]; inhibited by Epacadostat [cell]; Reactome ID:R-HSA-198563.3; PMID 30338242, 32292563, 29531094, 28523098)
10. NFK [cell] + H2O [cell] => L-Kynurenine [cell] + HCOOH [cell] (catalysed by AFMID [cell]; Reactome ID:R-HSA-71189.2; PMID 29531094)
11. L-Kynurenine [cell] + PYR [cell] => L-Ala [cell] (catalysed by 2xCCBL2 [cell]; Reactome ID:R-HSA-901097.1)
12. 3HAA [cell] + 3HKYN [cell] + L-Kynurenine [cell] triggers T-cell apoptosis [human host] (PMID 12186837)
13. L-Kynurenine [cell] + AHR [cell] => AHR/L-KYN (AHR:L-Kynurenine) [cell] (association; PMID 28673995, 23123095, 29531094, 21041655)
14. L-Kynurenine [cell] + O2 [cell] + NADPH [cell] + H+ [cell] => 3HKYN [cell] + H2O [cell] + NADP+ [cell] (catalysed by KMO [cell]; Reactome ID:R-HSA-71200.2)
15. L-Kynurenine [cell] + PYR [cell] => AP-DOBu [cell] + L-Ala [cell] (catalysed by 2xPXLP-KYAT1 (PXLP:KYAT1) [cell]; inhibited by I3PROPA [cell], L-Phe [cell], I3LACT [cell]; Reactome ID:R-HSA-893596.4)
16. AHR/L-KYN (AHR:L-Kynurenine) [cell] triggers Regulatory T-cell generation [human host] (PMID 28673995, 23123095, 21041655)
17. 3HKYN [cell] + H2O [cell] => 3HAA [cell] + L-Ala [cell] (catalysed by 2xKYNU [cell]; Reactome ID:R-HSA-71217.2)
18. 2AMA [cell] + H2O [cell] + NAD+ [cell] => 2AM [cell] + NADH [cell] + H+ [cell] (Reactome ID:R-HSA-71239.2)
19. NAAD [cell] + ATP [cell] + L-Gln [cell] + H2O [cell] => NAD+ [cell] + L-Glu [cell] + AMP [cell] + PPi [cell] (catalysed by 6xNADSYN1 hexamer {Activated} [cell]; Reactome ID: R-HSA-197271.2)
20. HMOX1 gene [nucleus] => HMOX1 mRNA [nucleus] (catalysed by IFN-G [nucleus], NO [cell], 3HAA [cell]; PMID 15249210, 12706494, 11287117)
21. 3HAA [cell] triggers Regulatory T-cell generation [human host] (PMID 23123095)
22. 3HAA [cell] + O2 [cell] => ACS [cell] (catalysed by HAAO [cell]; Reactome ID:R-HSA-71218.2)
23. 3HAA [cell] => CA [cell] (several steps; PMID 17476692)
24. 3HAA [cell] inhibits Th1 cell cytokine production [human host] (PMID 23123095)
25. 3HKYN [cell] + 3HAA [cell] triggers Dendritic cell maturation [human host] (PMID 17948274)
26. HMOX1 mRNA [nucleus] => HMOX1 [cell]
27. HMOX1 [cell] => HMOX1 {Activated} [cell] (modulated by Orf3a [cell]; Could not find this site in identifiers.org. This interaction is described in the Gordon et.al. preprint. https://www.biorxiv.org/content/10.1101/2020.03.22.002386v3)
28. Heme [cell] + O2 [cell] + NADPH [cell] => Biliverdin [cell] + H2O [cell] + Fe2+ [cell] + NADP+ [cell] + CO [cell] (catalysed by HMOX1 {Activated} [cell]; Reactome ID:R-HSA-189398.2)
29. Nf-KB Complex (NFKB1:RELA:NFKB2) {active} [nucleus] => Nf-KB Complex (NFKB1:RELA:NFKB2) {active} [nucleus] (inhibited by CO [cell]; PMID 15249210)
30. iNOS gene [nucleus] => iNOS mRNA [nucleus] (catalysed by IFN-G [nucleus], Nf-KB Complex (NFKB1:RELA:NFKB2) {active} [nucleus]; inhibited by CO [cell]; PMID 15249210, 9126284)
31. iNOS mRNA [nucleus] => iNOS [cell]
32. L-Arginine [cell] + NADPH [cell] + O2 [cell] => Citrulline [cell] + NADP+ [cell] + H+ [cell] + NO [cell] (catalysed by iNOS [cell]; PMID 15249210, 11463332)
33. IDO1 gene [nucleus] => IDO1 mRNA [nucleus] (inhibited by NO [cell]; catalysed by IFN-G [nucleus]; PMID 15249210, 9126284, 23476103)
34. IDO1 mRNA [nucleus] => apo-IDO1 [cell]
35. Heme [cell] + apo-IDO1 [cell] => Heme:IDO1 {Activated} [cell] (association; PMID 32292563, 29531094, 28523098)
36. NCA [cell] + PRPP [cell] + H+ [cell] => NAMN [cell] + PPi [cell] (catalysed by 2xNAPRT1 [cell]; stimulated by Mg2+ [cell]; Reactome ID: R-HSA-197186.3)
37. QUIN [cell] + PRPP [cell] + H+ [cell] => NAMN [cell] + CO2 [cell] + H2O [cell] (catalysed by QPRT [cell]; Reactome ID: R-HSA-197268.3)
38. NAMN [cell] => NAAD [cell] + PPi(3-) [cell] (catalysed by NMNAT2:Mg2+ [cell]; Reactome ID: R-HSA-197235.5)
39. ACS [cell] => 2AMA [cell] + CO2 [cell] (catalysed by 2xACMSD [cell]; Reactome ID:R-HSA-71223.2)
40. ACS [cell] => QUIN [cell] + H2O [cell] (Reactome ID:R-HSA-197187.2)
41. CA [cell] triggers T-cell apoptosis [human host] (PMID 17476692)
42. NAD+ [cell] + (ADP-D-ribosyl)(n)-acceptor [cell] => NAM [cell] + (ADP-D-ribosyl)(n+1)-acceptor [cell] (catalysed by PARPs [cell]; Reactome ID: R-HSA-8938073.1)
43. NAD+ [cell] + ATP [cell] => NADP+ [cell] + ADP [cell] (catalysed by 4xNADK:Zn2+ tetramer (Zn2+:NADK) [cell]; Reactome ID: R-HSA-197198.2)
44. NAM [cell] + PRPP [cell] => PPi [cell] + NAMN [cell] (catalysed by NAMPT [cell]; Reactome ID: R-HSA-197250.2)
45. NAM [cell] + AdoMet [cell] => MNA [cell] + AdoHcy [cell] (catalysed by NNMT [cell]; Reactome ID: R-HSA-5359451.1)
46. PGG2 [endoplasmic reticulum] + e- [endoplasmic reticulum] + H+ [endoplasmic reticulum] => PGH2 [endoplasmic reticulum] + H2O [endoplasmic reticulum] (catalysed by 2xPTGS2 [endoplasmic reticulum]; inhibited by PTCS2:celecoxib (PTGS2:celecoxib) [endoplasmic reticulum]; stimulated by MNA [cell]; Reactome ID:R-HSA-2309773.4)
47. PGH2 [endoplasmic reticulum] => PGI2 [endoplasmic reticulum] (catalysed by PTGIS [endoplasmic reticulum]; Reactome ID:R-HSA-76496.2)
48. AP-DOBu [cell] => KYNA [cell] + H2O [cell] (Reactome ID:R-HSA-893609.1)
49. NAMN [nucleus] + ATP [nucleus] => NAAD [nucleus] + PPi(3-) [nucleus] (catalysed by 6xNMNAT1:Zn2+ (Zn2+:NMNAT3) [nucleus]; Reactome ID:R-HSA-200512.4)
50. R-NADPHX [mitochondrial matrix] => S-NADPHX [mitochondrial matrix] (catalysed by 2xAPOA1BP [mitochondrial matrix]; Reactome ID:R-HSA-6806966.2)
51. S-NADPHX [mitochondrial matrix] + ATP [mitochondrial matrix] => NADPH [mitochondrial matrix] + ADP [mitochondrial matrix] + H+ [mitochondrial matrix] + Pi [mitochondrial matrix] (catalysed by CARKD [mitochondrial matrix]; Reactome ID:R-HSA-6806967.2)
52. NAMN [mitochondrial matrix] + ATP [mitochondrial matrix] => NAAD [mitochondrial matrix] + PPi (3-) [mitochondrial matrix] (catalysed by 4xNMNAT3:Mg2+ (Mg2+:NMNAT3) [mitochondrial matrix]; Reactome ID:R-HSA-200474.4)
53. NAD+ [mitochondrial matrix] + ATP [mitochondrial matrix] => NADP+ [mitochondrial matrix] + ADP [mitochondrial matrix] + H+ [mitochondrial matrix] (catalysed by 2xNADK2 [mitochondrial matrix]; Reactome ID:R-HSA-8955030.1)
54. NCA [human host] => NCA [cell] (catalysed by SLC22A13 [cell]; Reactome ID: R-HSA-8869603.2)
55. NR [cell] + ATP [cell] => NMN [cell] + ADP [cell] + H+ [cell] (catalysed by NMRK2 [cell]; Reactome ID: R-HSA-8869627.3)
56. NAR [cell] + ATP [cell] => NAMN [cell] + H+ [cell] + ADP [cell] (catalysed by NMRK2 [cell]; Reactome ID: R-HSA-8869607.3)
57. NMN [cell] + ATP [cell] => NAD+ [cell] + PPi(3-) [cell] (catalysed by NMNAT2:Mg2+ [cell]; Reactome ID: R-HSA-8939959.2)
58. NAR [cell] + ATP [cell] => NAMN [cell] + H+ [cell] + ADP [cell] (catalysed by NMRK1 [cell]; Reactome ID: R-HSA-8869606.3)
59. monocarboxylates transported by SLC5A8 [human host] + Na+ [human host] => monocarboxylates transported by SLC5A8 [cell] + Na+ [cell] (catalysed by SLC5A8 [cell]; Reactome ID: R-HSA-429749.2)
60. NR [cell] + ATP [cell] => NMN [cell] + ADP [cell] + H+ [cell] (catalysed by NMRK1 [cell]; Reactome ID: R-HSA-8869633.3)
61. NADH [peroxisome] + AMP [peroxisome] + H2O [peroxisome] => NMNH [peroxisome] + H+ [peroxisome] (catalysed by NUDT12 [peroxisome]; Reactome ID:R-HSA-6809287.2)

Genes: KYAT1, NMNAT2, NADK, AHR, RNLS, NMNAT3, PTGS2, NT5E, NFKB1, RELA, NFKB2, IDO1, NAXD, AFMID, NAPRT, KYAT3, NAMPT, QPRT, NADSYN1, NNMT, NMRK2, NMRK1, BST1, CD38, SLC22A13, SLC5A8, NUDT12, HAAO, NADK2, NAXE, PTGIS, KYNU, HMOX1, ACMSD, KMO, NOS2, ETV6, IDO2, SLC36A4

Small molecules and drugs: PXLP, Mg2+, Zn2+, L-Kynurenine, FAD, celecoxib, Heme, L-Tryptophan, H2O, NADPH, S-NADPHX, R-NADPHX, ATP, NADP+, Pi, NAD+, NFK, AP-DOBu, HCOOH, L-Phe, PRPP, NCA, H+, PPi, L-Gln, NAMN, PYR, NAAD, CO2, PPi(3-), L-Glu, AMP, ADP, O2, MNA, NAM, NMN, NAR, AdoHcy, AdoMet, (ADP-D-ribosyl)(n)-acceptor, (ADP-D-ribosyl)(n+1)-acceptor, NR, dh-beta-NAD, H2O2, ADP-ribose, NRNAM, KYNA, NMNH, NADH, L-Ala, Epacadostat, 3HAA, PGI2, PGH2, 3HKYN, e-, PGG2, monocarboxylates transported by SLC5A8, Na+, Fe2+, Biliverdin, CO, CA, L-Arginine, ACS, Citrulline, QUIN, 2AMA, 2AM, NO, PPi (3-)

Outcomes and processes: Regulatory T-cell generation, Effector T-cell apoptosis, Th1 cell cytokine production, T-cell apoptosis, Dendritic cell maturation